RCN1 (SGD:S000001642)
Organism: Saccharomyces cerevisiae S288C
Type: Gene Ontology causal activity model

Annotated activities:
- RCN1 has calcium-dependent protein serine/threonine phosphatase regulator activity [PMID 10887154]
- RCN1 acts in calcium-mediated signaling [PMID 17954914]
- RCN1 has protein phosphatase 2B binding [PMID 10887154]
Other statements:
- RCN1 (located in cytoplasm) [PMID 10887154]